Organism: Homo sapiens

Components:
1. PFDN6 (Prefoldin subunit 6, UniProt O15212)
2. URI1 (Unconventional prefoldin RPB5 interactor 1, UniProt O94763)
3. PDRG1 (p53 and DNA damage-regulated protein 1, UniProt Q9NUG6)
4. UXT (Protein UXT, UniProt Q9UBK9)
5. PFDN2 (Prefoldin subunit 2, UniProt Q9UHV9)

Evidence: biological system reconstruction evidence based on inference from background scientific knowledge used in manual assertion (ECO:0005547)
References: PMID 31738558

Complex: Prefoldin co-chaperone complex, URI1 variant
Complex Portal accession: CPX-6144
Also called: non-canonical prefoldin-like complex; PFDL module

Co-chaperone that works together with HSP90 in the activation and assembly of several macromolecular complexes. Together with R2TP complex (CPX-6143), POLR2E (P19388), ASDURF (L0R819) and WDR92 (Q96MX6) it forms the PAQosome complex (CPX-6145), that acts as co-chaperone as well, but with different target specificity.

Gene Ontology: chaperone complex (GO:0101031); protein stabilization (GO:0050821); protein folding chaperone (GO:0044183)